NUSAP1 (Homo sapiens): relations recorded in PhosphoSitePlus

NUSAP1 has its phosphorylation controlled by ATM [PMID 17525332, 21130744, 21712546, 24719451, 25159151]; AURKA [PMID 18212344, 18220336, 18669648, 19276368, 20068230, 20068231 and 9 more]; AURKB [PMID 18212344, 18220336, 18669648, 19276368, 20068230, 20068231 and 9 more]; CDK1 [PMID 19664995, 19690332, 21712546, 22101338, 22617229, 23186163 and 5 more].